Pathway or functional system: Menaquinone biosynthesis
Organism: Bacteria and Archaea
Source: COG database 2024

Orthologous groups:
- MenE: O-succinylbenzoic acid-CoA ligase MenE or related acyl-CoA synthetase (AMP-forming) (COG0318; category lipid transport and metabolism; PMID 25151136, 27455459; PDB 5EY9)
- MenB: 1,4-Dihydroxy-2-naphthoyl-CoA synthase (COG0447; category coenzyme transport and metabolism; PDB 4ELS)
- MenH: 2-succinyl-6-hydroxy-2,4-cyclohexadiene-1-carboxylate synthase MenH/undecaprenyl monophosphate-sugar esterase UshA/YqjL (COG0596; category coenzyme transport and metabolism, general function prediction only; PMID 12732651, 20693992, 39878533; PDB 4MYS)
- MtnN: Nucleoside phosphorylase/nucleosidase, includes 5'-methylthioadenosine/S-adenosylhomocysteine nucleosidase MtnN and futalosine hydrolase MqnB (COG0775; category nucleotide transport and metabolism, coenzyme transport and metabolism; PMID 18801996; PDB 1T8R)
- FadM: Acyl-CoA thioesterase FadM (COG0824; category lipid transport and metabolism; PDB 2FUJ)
- MenD: 2-succinyl-5-enolpyruvyl-6-hydroxy-3-cyclohexene-1-carboxylate synthase (COG1165; category coenzyme transport and metabolism; PDB 5Z2P)
- MenF: Isochorismate synthase EntC (COG1169; category coenzyme transport and metabolism, secondary metabolites biosynthesis, transport and catabolism; PDB 5JXZ)
- MqnA: Chorismate dehydratase (menaquinone biosynthesis, futalosine pathway) (COG1427; category coenzyme transport and metabolism; PDB 2I6E)
- MenC: O-succinylbenzoate synthase (COG1441; category coenzyme transport and metabolism; PDB 1FHU)
- MenA: 1,4-dihydroxy-2-naphthoate polyprenyltransferase (COG1575; category coenzyme transport and metabolism)
- Add: Adenosine/6-amino-6-deoxyfutalosine deaminase (COG1816; category nucleotide transport and metabolism; PMID 21489995; PDB 1A4L)
- MqnD: 1,4-dihydroxy-6-naphtoate synthase (menaquinone biosynthesis, futalosine pathway) (COG2107; category coenzyme transport and metabolism; PDB 2CZL)
